# C2H2 ZF; Homeodomain
Organism: Homo sapiens
Source: Lambert2018, binding domain

Members (4):
- ZEB1, ZEB2, ZFHX3, ZFHX4